EC 2.4.2.32: dolichyl-phosphate D-xylosyltransferase (BRENDA)
Reaction: UDP-D-xylose + dolichyl phosphate = UDP + Dolichyl D-xylosyl phosphate
Class: Transferases > Glycosyltransferases > Pentosyltransferases

Protein in Gallus gallus: hen [Waechter 1974]
Natural substrates and products in Gallus gallus: UDP-D-xylose + dolichyl phosphate -> UDP + dolichyl D-xylosyl phosphate (involved in glycoprotein biosynthesis) [Waechter 1974]
Substrates and products in Gallus gallus: UDP-D-xylose + dolichyl phosphate -> UDP + dolichyl D-xylosyl phosphate [Waechter 1974]
Metals and ions in Gallus gallus: Mn2+ (requirement) [Waechter 1974]
Inhibitors (-) in Gallus gallus: EDTA (10 mM, strong) [Waechter 1974]; UDP [Waechter 1974]
KM in Gallus gallus: 0.00055 mM for UDP-D-xylose [Waechter 1974]
Localisation in Gallus gallus: membrane [Waechter 1974]
Source tissue in Gallus gallus: oviduct [Waechter 1974]
pH optimum in Gallus gallus: 6-7 [Waechter 1974]
pH range in Gallus gallus: 5.2-7.8 (about half-maximal activity at pH 5.2 and 7.8) [Waechter 1974]
Temperature optimum in Gallus gallus: 37 °C (assay at) [Waechter 1974]

References:
[Waechter 1974] Waechter, C.J.; Lucas, J.J.; Lennarz, W.J. Evidence for xylosyl lipids as intermediates in xylosyl transfers in hen oviduct membranes (1974), Biochem. Biophys. Res. Commun., 56, 343-350.